Organisms with evidence: Arabidopsis thaliana, Escherichia coli str. K-12 substr. MG1655, Saccharomyces cerevisiae, Methanocaldococcus jannaschii, Homo sapiens, Saccharomyces cerevisiae S288C, Salmonella enterica subsp. enterica serovar Typhimurium
Source: MetaCyc
The source copy stores no step order; order and directions below are inferred from shared metabolites.

Steps:
1. L-aspartate + IMP + GTP => adenylo-succinate + phosphate + GDP + 2 H+ (EC 6.3.4.4)
   enzyme: adenylosuccinate synthase [Arabidopsis thaliana], encoded by PURA (At3g57610)
   enzyme: adenylosuccinate synthetase [Escherichia coli], encoded by purA (b4177); cofactors: Mg2+; inhibited by ppGp (competitive), Zn2+, ppGpp (competitive); located in cytosol
   enzyme: adenylosuccinate synthetase [Saccharomyces cerevisiae], encoded by ade12 (YNL220W); cofactors: Mg2+; inhibited by ATP, ADP, GMP (competitive), hydroxylamine (competitive), GDP (competitive), Mn2+, chloride, Zn2+, AMP
2. adenylo-succinate => AMP + fumarate (EC 4.3.2.2)
   enzyme: adenylosuccinate lyase [Methanocaldococcus jannaschii], encoded by MJ0929
   enzyme: adenylosuccinate lyase [Saccharomyces cerevisiae], encoded by ade13 (YLR359W)
   enzyme: adenylosuccinate lyase [Homo sapiens], encoded by ADSL (P30566)
   enzyme: adenylosuccinate lyase [Escherichia coli], encoded by purB (b1131); located in cytosol
3. ADP + a reduced thioredoxin => dADP + an oxidized thioredoxin + H2O (EC 1.17.4.1)
   enzyme: ADP reductase [Homo sapiens], encoded by RRM1 (P23921) + RRM2 (P31350); cofactors: binuclear non-heme iron cluster; located in cytosol
   enzyme: ADP reductase [Saccharomyces cerevisiae], encoded by RNR2 (YJL026W) + RNR4 (YGR180C) + RNR1 (YER070W), RNR3 (YIL066C)
   enzyme: ADP reductase [Escherichia coli], encoded by nrdA (b2234) + nrdB (b2235); located in cytosol
   enzyme: ADP reductase [Arabidopsis thaliana], encoded by RNR1 (At2g21790) + RNR2A (At3g23580); cofactors: binuclear non-heme iron cluster
4. ADP + a reduced NrdH glutaredoxin-like protein => dADP + an oxidized NrdH glutaredoxin-like protein + H2O (EC 1.17.4.1)
   enzyme: 2'-deoxyadenosine 5'-diphosphate:oxidized NrdH glutaredoxin-like protein oxidoreductase [Escherichia coli], encoded by nrdE (b2675) + nrdF (b2676); located in cytosol
   enzyme: ADP reductase [Salmonella enterica], encoded by nrdF (STM2808) + nrdE (STM2807)
5. ATP + dADP => ADP + dATP (EC 2.7.4.6)
   enzyme: dADP kinase [Escherichia coli], encoded by ndk (b2518); located in cytosol
   enzyme: dADP kinase [Arabidopsis thaliana], encoded by NDPK1 (At4g09320)
   enzyme: dADP kinase [Saccharomyces cerevisiae], encoded by YNK1 (YKL067W)
   enzyme: dADP kinase [Homo sapiens], encoded by NME1 (P15531) + NME2 (P22392)
   follows step 3
6. ATP + AMP <=> 2 ADP (EC 2.7.4.3)
   enzyme: AMP kinase [Homo sapiens], encoded by AK5 (Q9Y6K8); located in cytosol
   enzyme: AMP kinase, gene not recorded (protein adenylate kinase)
   enzyme: adenylate kinase [Escherichia coli], encoded by adk (b0474); cofactors: Mg2+; activated by Mg2+; inhibited by 3'-O-(4-benzoyl)-benzoic-adenosine 5'-triphosphate (competitive), P1,P5-bis(5'-adenosyl) pentaphosphate, PTSH-PHOSPHORYLATED (allosteric); located in cytosol
   enzyme: AMP kinase [Saccharomyces cerevisiae], encoded by ADK1 (YDR226W); cofactors: Mg2+; located in cytosol
   enzyme: adenylate kinase [Arabidopsis thaliana], encoded by AAK6
7. formate + ATP + H+ => CO2 + dATP + H2O (EC 1.1.98.6)
   enzyme: ATP reductase [Escherichia coli], encoded by nrdD (b4238); activated by dGTP; inhibited by dTTP, dATP; located in cytosol

Genes (28): PURA, purA, ade12, MJ0929, ade13, ADSL, purB, RRM1, RRM2, RNR2, RNR4, RNR1, nrdA, nrdB, RNR2A, RNR3, nrdE, nrdF, ndk, NDPK1, YNK1, NME1, NME2, AK5, adk, ADK1, AAK6, nrdD

Pathway name: superpathway of adenosine nucleotides de novo biosynthesis II

Identifier: PWY-6126
Pathway class: Purine Nucleotide De Novo Biosynthesis
Part of: superpathway of purine nucleotides de novo biosynthesis II
Sub-pathways: adenosine deoxyribonucleotides de novo biosynthesis II; adenosine ribonucleotides de novo biosynthesis
Linked pathways: IMP -> Inosine-5'-phosphate Biosynthesis
Expected taxonomic range: Eukaryota; Archaea; Bacteria
Key reactions: ATP reductase; 2'-deoxyadenosine 5'-diphosphate:oxidized NrdH glutaredoxin-like protein oxidoreductase
